KBTBD7 (Homo sapiens): relations recorded in Comparative Toxicogenomics Database
Gene-to-gene relations here were derived automatically, often by joining two papers through a shared chemical. They need not mean that one gene acts on the other.

KBTBD7 has its expression controlled by INS [PMID 28628672].
KBTBD7 is affected by 2-methylcholine [PMID 21179406]; 3-isobutyl-1-methyl-7H-xanthine [PMID 28628672]; 5-aza-2'-deoxycytidine [PMID 23300844]; N(alpha)-methyl-L-tryptophan [PMID 31054353]; S-(1,2-dichlorovinyl)-L-cysteine [PMID 35811015]; aflatoxin B1 [PMID 27153756]; aristolochic acid A [PMID 33212167]; azathioprine [PMID 22623647]; benzo[a]pyrene [PMID 21632981, 26238291, 27901495]; bisphenol A [PMID 28628672]; caffeine [PMID 35688186]; carbamazepine [PMID 25979313]; cisplatin [PMID 23300844, 27392435]; copper(II) sulfate [PMID 19549813]; cyclosporin A [PMID 20106945, 25562108]; dexamethasone [PMID 28628672]; formaldehyde [PMID 20655997, 27664576]; hydroquinone [PMID 31256213]; indometacin [PMID 28628672]; iron dichloride [PMID 35984750]; levonorgestrel [PMID 19074003]; lipopolysaccharide [PMID 35811015]; methylmercury chloride [PMID 28001369]; paracetamol [PMID 29067470]; phenylmercury acetate [PMID 26272509].
KBTBD7 is affected by quercetin [PMID 21632981]; testosterone undecanoate [PMID 19074003]; urethane [PMID 28818685]; valproic acid [PMID 23179753, 28001369, 29154799].